MNXR156549: LPS54 export

Reaction: Extracellular lipopolysaccharide group O:54 with a short O antigen polysaccharide [side 1] = Extracellular lipopolysaccharide group O:54 with a short O antigen polysaccharide [side 2]
Mass and charge balanced. Transport between compartments.
Compounds:
- Extracellular lipopolysaccharide group O:54 with a short O antigen polysaccharide (MNXM1092163; biggM:LPS54)

The same reaction in each source database:
- BiGG EX_LPS54_e (LPS54 export): Extracellular lipopolysaccharide group O:54 with a short O antigen polysaccharide [model boundary] = Extracellular lipopolysaccharide group O:54 with a short O antigen polysaccharide [extracellular]
- BiGG LPS54T (LPS54 translocase via ATP binding cassette (lpt bridge)): Extracellular lipopolysaccharide group O:54 with a short O antigen polysaccharide [extracellular] = Extracellular lipopolysaccharide group O:54 with a short O antigen polysaccharide [periplasm]
